# CHEBI:166824+CHEBI:53000+HLA-DPA1+HLA-DRB3
Organism: Homo sapiens
Identifier: complex of CHEBI:166824_CHEBI:53000_P20036_P79483

Regulation collected from pathway and interaction resources:
LAG3 (Lymphocyte activation gene 3 protein) inhibits CHEBI:166824+CHEBI:53000+HLA-DPA1+HLA-DRB3 [SIGNOR; PMID 35413245]